Category: growthfactor
Organism: Homo sapiens
Source: CellPhoneDB, functional category of intercellular communication
Parent category: ligand

Members (104):
AMH, AREG, ARTN, BDNF, BMP10, BMP15, BMP2, BMP4, BMP5, BMP6, BMP7, BMP8A, BTC, CSF1, CSF2, CSF3, CXCL1, CXCL12, EGF, EPGN, EREG, FGF1, FGF10, FGF17, FGF19, FGF2, FGF20, FGF21, FGF22, FGF23, FGF3, FGF4, FGF5, FGF6, FGF7, FGF8, FGF9, FGFR3, FGFR4, GDF1, GDF10, GDF11, GDF2, GDF3, GDF5, GDF6, GDF7, GDF9, GDNF, HBEGF
HGF, IGF1, IGF2, IGFL1, IGFL2, IGFL3, IL11, IL12A, IL2, IL3, IL34, IL4, IL5, IL6, IL7, IL9, INHA, INHBA, INHBB, INHBC, INHBE, KITLG, LEFTY1, LEFTY2, LIF, MDK, MSTN, NGF, NODAL, NRG1, NRG2, NRG3, NRG4, NRP1, NRTN, NTF3, NTF4, PDGFA, PDGFB, PDGFC, PDGFD, PGF, PPBP, PROK1, PSPN, PTN, TGFA, TGFB1, TGFB2, TGFB3
VEGFA, VEGFB, VEGFC, VEGFD